Pathway figure: Roles of DNA polymerase ζ and the Y family DNA polymerases in promoting or preventing genome instability
Paper: The roles of DNA polymerase ζ and the Y family DNA polymerases in promoting or preventing genome instability. Shilpy Sharma, et al. Mutat Res. ;0:97-110. PMC3616148, F3
Candidate Homo sapiens genes, from OCR of the figure and alias matching: FAN1, FANCD2, FANCI, MUS81, EME1, SLX4, FAAP20, ERCC1, REV1

Caption: High fidelity DNA polymerases stall upon encounter of an interstrand crosslink (ICL) in DNA. This event triggers the Fanconi anemia (FA) pathway, whereby the FA core complex detects an ICL and functions as an E3 ubiquitin ligase to monoubiquitinate the FANCD2-FANCI heterodimer. The monoubiquitinated FANCD2-I complex is recruited to the chromatin where it promotes ‘unhooking’ of the ICL and further nucleolytic processing of DNA by structure specific endonucleases - MUS81-EME1, SNM1A, FAN1, XPF-ERCC1 and SLX1-SLX4. Replication-associated DSBs are generated during the repair process and become substrates for homologous recombination (HR) to ultimately complete ICL repair. FAAP20 interacts with the FA core complex and binds to monoubiquitinated REV1. FAAP20 may direct REV1 and Polζ to the unhooked crosslink where they perform lesion bypass across the adduct creating a substrate for HR repair. We speculate that REV1 and Polζ are not only involved in TLS across the ‘unhooked ICL’ in preparation HR repair, but also perform DNA synthesis during HR repair when the template is incompatible for normal replicative DNA polymerases and may still contain unhooked ICL lesions or other polymerase blocking lesions. Both the FA pathway and REV1/Polζ have been implicated in facilitating HR repair of DSBs separate from the ICL repair pathway.
